manganese/zinc/iron transport system ATP- binding protein
KEGG ortholog K11710
Symbol: troB, mntB, znuC
EC: 7.2.2.5

Pathways:
  ABC transporters (map02010)

Functional classification:
  KEGG Orthology (KO) > Brite Hierarchies > Protein families: signaling and cellular processes > Transporters
  Enzymes > 7. Translocases > 7.2  Catalysing the translocation of inorganic cations > 7.2.2  Linked to the hydrolysis of a nucleoside triphosphate > 7.2.2.5  ABC-type Mn2+ transporter
  Transporters > ABC transporters, prokaryotic type > Metallic cation, iron-siderophore and vitamin B12 transporters > Manganese/zinc/iron transporter

Genes in model organisms:
  Bacillus subtilis subsp. subtilis 168: mntB

Cross-references:
  COG: COG1121
  GO: 0015410 0015633
  TC: 3.A.1.15.8 3.A.1.15.12

References:
  Hazlett KR et al. The Treponema pallidum tro operon encodes a multiple metal transporter, a zinc-dependent transcriptional repressor, and a semi-autonomously expressed phosphoglycerate mutase. J Biol Chem 278:20687-94 (2003) doi:10.1074/jbc.M300781200
  Desrosiers DC et al. The general transition metal (Tro) and Zn2+ (Znu) transporters in Treponema pallidum: analysis of metal specificities and expression profiles. Mol Microbiol 65:137-52 (2007) doi:10.1111/j.1365-2958.2007.05771.x
  Que Q and Helmann JD. Manganese homeostasis in Bacillus subtilis is regulated by MntR, a bifunctional regulator related to the diphtheria toxin repressor family of proteins. Mol Microbiol 35:1454-68 (2000) doi:10.1046/j.1365-2958.2000.01811.x
